Model of the role of LSU/UP9 proteins in plants’ response to S deficiency (this figure is available in colour at JXB online)
Tobacco LSU-like protein couples sulphur-deficiency response with ethylene signalling pathway. Grzegorz Moniuszko, et al. J Exp Bot. 2013 Nov;64(16):5173-5182. PMC3830492, F4
